The Invertebrate PMP22-Claudin (Claudin2) Family (TC 1.H.2)

Transporter Classification Database family. Class 1: Channels/Pores; subclass 1.H: Paracellular Channels. Superfamily: Tetraspan Junctional Complex Protein or MARVEL (4JC) Superfamily.

Claudins are integral transmembrane components of tight junctions (TJs), forming trans-epithelial barriers in many organs, such as the nervous system, lungs and epidermis. In Drosophila, three claudins have been identified which are required for forming the TJ analogous structures - the septate junctions (SJs). The lack of claudins results in disruption of the integrity of the SJs, leading to the breakdown of the trans-epithelial barrier and disturbed epithelial morphogenesis. These homologues are involved in transport and membrane organization. They associate with over 100 proteins in the Drosophila proteome (Jaspers et al., 2012). Four of the proteins in 1.H.2.1.1 (Lachesin, Fasciclin, Neuroglian and Leukocyte-antigen related protiein) are distantly related to members of the Basigin Superfamily (see for example, TC family 8.A.23).

SJs evolved as cell-cell junctions (occluding junctions) that regulate the paracellular barrier and integrity of epithelia in invertebrates. Multiple morphological variants of SJs exist specific to different epithelia and/or phyla, but the biological significance of varied SJ morphology is unclear because the knowledge of the SJ associated proteins and their functions in non-insect invertebrates is largely unknown (Jonusaite et al. 2022). Genes encoding proteins that form SJs have been identified and tested in the model invertebrate, Drosophila melanogaster, which like other insects, and more generally arthropods, have two morphological SJ variants, the ectodermal pleated SJs (pSJs) in ectodermally derived epithelial cells and the endodermal smooth SJs (sSJs) in endodetmally derived epithelial cell, respectively (Izumi and Furuse 2014; Jonusaite et al. 2022). Identified components of the pSJs include:

1. Neuroglian, Neurexin IV and Contactin: membrane proteins conserved in vertebrate paranodal SJs, 1302 aas (P20241) 2. Na+/K+-ATPase, α-subunit (see TC# 3.A.3.1) 1041 aas (P13607) 3. Lachesin: a homophilic cell–cell adhesion protein, 359 aas (Q24372) 4. Megatrachea, Sinuous and Kune-kune: claudin family proteins, 986 aas (B3MI57) 5. Melanotransferrin: a GPI-anchored and iron-binding protein, 819 aas (Q9VTZ5) 6. Fasciclin II and Fasciclin III: homophilic cell–cell adhesion molecules, 873 aas (P34082); 508 aas (P15278), respectively 7. Macroglobulin complement-related: a protein involved in phagocytosis, 1760 aas, (P34082) 8. Gliotactin: a tricellular junctional component of pSJs, 956 aas (Q9NK80) 9. Coracle and Yurt: FERM proteins, CorA, 1698 aas (Q9V8R9); Yrt, 972 aas (Q9VFU8), respectively 10. Varicose: a MAGUK protein, Vari, 306 aas (A1XXK7) 11. Dlg, Lgl and Scribble: tumor suppressors and cell polarity regulators, Dlg7, 970 aas (P31007); Lgl, 1093 aas (M9PBJ2); ScriB, 1851 aas, (Q7KRY7), respectively 12. Leukocyte antigen 6 superfamily proteins, i.e., isoform I, 1941 aas (NP_001260597.1) 13. A lipid phosphate phosphatase, Wunen, Wun, 379 aas (Q9V576) 14. G-protein signaling-related proteins, i.e., Moody, 670 aas (Q9W534)